Technetium Tc 99m Pentetate
Oryctolagus cuniculus, Comparative Toxicogenomics Database, MeSH D016284

Effects on cell and tissue processes:
- [Oxygen results in increased transepithelial transport] which results in increased transport of Technetium Tc 99m Pentetate, in Blood-Air Barrier (PMID 1559913)
- [polyethylene glycol-superoxide dismutase co-treated with catalase-polyethylene glycol] inhibits the reaction [[Oxygen results in increased transepithelial transport] which results in increased transport of Technetium Tc 99m Pentetate], in Blood-Air Barrier (PMID 1559913)
